One subsystem of OptFlux repository model iMA871, a genome-scale metabolic model of an organism that the file does not name: 13 reactions and 9 genes.

- alpha-D-Glucose 6-phosphate_C6H13O9P <=> 1L-myo-Inositol 1-phosphate in the cytoplasm. Myo-inositol-1-phosphate synthase (EC 5.5.1.4), encoded by g54854.
- 1L-myo-Inositol 1-phosphate => Orthophosphate_H3O4P + myo-Inositol_C6H12O6 in the cytoplasm. Myo-inositol-1(or 4)-monophosphatase (EC 3.1.3.25), encoded by g54687.
- CDP-diacylglycerol + myo-Inositol_C6H12O6 => CMP_C9H14N3O8P + 1-Phosphatidyl-D-myo-inositol in the cytoplasm. Phosphatidylinositol synthase (EC 2.7.8.11), encoded by g55234.
- ATP_C10H16N5O13P3 + 1-Phosphatidyl-D-myo-inositol => ADP_C10H15N5O10P2 + 1-Phosphatidyl-1D-myo-inositol 3-phosphate_C11H18O16P2R2 in the cytoplasm. 1-phosphatidylinositol 3-kinase/phosphoinositide 3-kinase (EC 2.7.1.137), encoded by g39962 or g53581.
- 0.25 Cdp-diacylglycerol used for phosphatidylserine + 0.25 Cdp-diacylglycerol used for cardiolipin + 0.25 Cdp-diacylglycerol used for phosphatidylethanolamine + 0.25 Cdp-diacylglycerol used for phosphatidylcholine => CDP-diacylglycerol in the cytoplasm. Artificial reaction for TGDMIPC, no gene assigned.
- Octadecanoyl-CoA + L-Serine_C3H7NO3 => 3-dehydrosphinganine(C20) + Coenzyme A_C21H36N7O16P3S + CO2_CO2 in the cytoplasm. Serine C-palmitoyltransferase (EC 2.3.1.50), encoded by g208165 or g202464.
- 3-dehydrosphinganine(C20) + NADPH_C21H30N7O17P3 => Sphinganine(C20) + NADP(+)_C21H28N7O17P3 in the cytoplasm. 3-dehydrosphinganine reductase (EC 1.1.1.102), encoded by g51907.
- Sphinganine(C20) + Oxygen_O2 + NADPH_C21H30N7O17P3 => H2O_H2O + NADP(+)_C21H28N7O17P3 + Phytosphingosine(C20) in the cytoplasm. Sphingosine hydroxylase/ syringomycin response protein 2, encoded by g51801.
- L-Serine_C3H7NO3 + Hexadecanoyl-CoA => 3-dehydrosphinganine(C18) + Coenzyme A_C21H36N7O16P3S + CO2_CO2 in the cytoplasm. Serine C-palmitoyltransferase (EC 2.3.1.50), encoded by g208165 or g202464.
- 3-dehydrosphinganine(C18) + NADPH_C21H30N7O17P3 => Sphinganine(C18) + NADP(+)_C21H28N7O17P3 in the cytoplasm. 3-dehydrosphinganine reductase (EC 1.1.1.102), encoded by g51907.
- Sphinganine(C18) + Oxygen_O2 + NADPH_C21H30N7O17P3 => H2O_H2O + NADP(+)_C21H28N7O17P3 + Phytosphingosine(C18) in the cytoplasm. Sphingosine hydroxylase/ syringomycin response protein 2, encoded by g51801.
- L-Serine_C3H7NO3 + Heptadecenoyl-CoA_C38H66N7O17P3S => Coenzyme A_C21H36N7O16P3S + 3-dehydrosphinganine(C19:1) + CO2_CO2 in the cytoplasm. Serine C-palmitoyltransferase (EC 2.3.1.50), encoded by g208165 or g202464.
- NADPH_C21H30N7O17P3 + 3-dehydrosphinganine(C19:1) => NADP(+)_C21H28N7O17P3 + Sphinganine(C19:1) in the cytoplasm. 3-dehydrosphinganine reductase (EC 1.1.1.102), encoded by g51907.

Genes: g54687, g54854, g55234, g51907, g51801, g208165, g202464, g39962, g53581

Subsystem: Biosynthesis of precursors